cocoa butter
Mus musculus, Comparative Toxicogenomics Database, MeSH C052387

Interactions in context:
- cocoa butter promotes the reaction [APOE gene mutant form results in increased susceptibility to sodium arsenite] (PMID 14594625)
